Ketanserin
Bos taurus, Comparative Toxicogenomics Database, MeSH D007650

Interactions in context:
- Ketanserin inhibits the reaction [HTR2A protein affects the reaction [Serotonin results in increased activity of PLD1 protein]] (PMID 18621911)
